Pathway figure: Key proteins in the HIF, ferroptosis, PI3K/AKT/mTOR, and p53 signaling pathways are subjected to ubiquitination modifications by deubiquitinases and E3 ubiquitin ligases
Paper: Dysregulation of ubiquitination modification in renal cell carcinoma. Hongjie You, et al. Front Genet. 2024;15(NA). PMC11693700, F8
Possible Homo sapiens genes, matched automatically to the figure's text: MTOR, VHL, FBXW7, TRIM47, RBCK1, BAP1, USP37, OTUD1, USP46, USP10, GPX4, NOX4

Caption: Key proteins in the HIF, ferroptosis, PI3K/AKT/mTOR, and p53 signaling pathways are subjected to ubiquitination modifications by deubiquitinases and E3 ubiquitin ligases. Dysregulation of these ubiquitination modifications may contribute to the development of RCC. Targeting agonists or inhibitors of deubiquitinases and E3 ubiquitin ligases represents a potential therapeutic strategy for RCC
